# PPP2CB
Type: protein
Organism: Homo sapiens
Identifier: P62714
Protein name: Serine/threonine-protein phosphatase 2A catalytic subunit beta isoform

Curated causal relations that act on it:
AMBRA1 (Activating molecule in BECN1-regulated autophagy protein 1) up-regulates the activity of PPP2CB by binding.
  Evidence (PMID 25438055; Homo sapiens, HeLa cell; phosphorylation site remapping based on mass spec table): We found that AMBRA1 favours the interaction between c-Myc and its phosphatase PP2A and that, when mTOR is inhibited, it enhances PP2A activity on this specific target, thereby reducing the cell division rate. As expected, such a de-regulation of c-Myc correlates with increased tumorigenesis in AMBRA1-defective systems, thus supporting a role for AMBRA1 as a haploinsufficient tumour suppressor gene.

PPP2R1A (Serine/threonine-protein phosphatase 2A 65 kDa regulatory subunit A alpha isoform) up-regulates PPP2CB by binding.
  Evidence (PMID 16039140; Homo sapiens): Pr65/a acts as a scaffold protein for binding pp2ac and regulatory b subunits in a heterotrimeric holoenzyme

STRN (Striatin) up-regulates the activity of PPP2CB by binding.
  Evidence (PMID 29802198; Mus musculus, neuron): The striatin family proteins interact with the structural (A) and catalytic (C) subunits of the protein phosphatase, PP2A, and are also termed the B‴ family of PP2A subunits (4). Within heterotrimeric PP2A complexes, striatins function as one of many regulatory B subunits thought to be responsible for substrate selection and localization of PP2A isoforms

STRN4 (Striatin-4) up-regulates the activity of PPP2CB by binding.
  Evidence (PMID 29802198; Mus musculus, neuron): The striatin family proteins interact with the structural (A) and catalytic (C) subunits of the protein phosphatase, PP2A, and are also termed the B‴ family of PP2A subunits (4). Within heterotrimeric PP2A complexes, striatins function as one of many regulatory B subunits thought to be responsible for substrate selection and localization of PP2A isoforms

LCMT1 (Leucine carboxyl methyltransferase 1) up-regulates the activity of PPP2CB by methylation at Leu309 (RRTPDYFl).
  Evidence (PMID 18394995; in vitro): Methylation of the carboxy-terminal Leu309 in a conserved TPDYFL309 motif of the C subunit has been shown to enhance the affinity of the PP2A core enzyme for some, but not all, regulatory subunits  The PP2A core enzyme was methylated by a PP2A-specific leucine carboxyl methyltransferase (LCMT1)

PLAAT3 (Phospholipase A and acyltransferase 3) down-regulates PPP2CB (indirect).
  Evidence (PMID 17374643; Homo sapiens): The alpha-isoform of the regulatory subunit a of protein phosphatase 2a (pr65alpha) as a new interaction partner of hrsl3 / we demonstrate that hrsl3 binds to the endogenous pr65alpha, thereby partially sequestering the catalytic subunit pr36 from the pr65 protein complex, and inhibiting pp2a catalytic activity.

SET (Protein SET) down-regulates PPP2CB by binding.
  Evidence (PMID 21806989; Homo sapiens): Here we report that both the amino terminal fragment (i(2ntf);aa 1-175) and the carboxy terminal fragment (i(2ctf);aa 176-277) of i(2)(pp2a) inhibit pp2a by binding to its catalytic subunit pp2ac

TLX1 (T-cell leukemia homeobox protein 1) down-regulates the activity of PPP2CB by binding.
  Evidence (PMID 15897879; Homo sapiens, JURKAT cell; 2): HOX11 also inhibited PP2A serine/threonine phosphatase activity concomitant with stimulation of the AKT/PKB signaling cascade.

PPME1 (Protein phosphatase methylesterase 1) down-regulates the activity of PPP2CB by demethylation at Leu309 (RRTPDYFl).
  Evidence (PMID 18394995; in vitro): Methylation of the carboxy-terminal Leu309 in a conserved TPDYFL309 motif of the C subunit has been shown to enhance the affinity of the PP2A core enzyme for some, but not all, regulatory subunits  Demethylation and negative regulation of PP2A is mediated by a PP2A-specific methylesterase PME-1, which is conserved from yeast to humans.